L-histidine biosynthesis in Bacillus anthracis (strain A0248)

Class: Amino-acid biosynthesis

Sub-pathway: L-histidine from 5-phospho-alpha-D-ribose 1-diphosphate
Step 1 of 9: ATP phosphoribosyltransferase, gene hisG (BAA_1492), UniProt C3P501, EC 2.4.2.17
  1-(5-phospho-beta-D-ribosyl)-ATP + diphosphate = 5-phospho-alpha-D-ribose 1-diphosphate + ATP [RHEA:18473]
  Location: Cytoplasm
  Evidence for the pathway: by sequence model
Step 1 of 9: ATP phosphoribosyltransferase regulatory subunit, gene hisZ (BAA_1491), UniProt C3P500
  Location: Cytoplasm
  Function: Required for the first step of histidine biosynthesis. May allow the feedback regulation of ATP phosphoribosyltransferase activity by histidine.
  Evidence for the pathway: by sequence model
Step 2 of 9: Phosphoribosyl-ATP pyrophosphatase, gene hisE (BAA_1499), UniProt C3P507, EC 3.6.1.31
  1-(5-phospho-beta-D-ribosyl)-ATP + H2O = 1-(5-phospho-beta-D-ribosyl)-5'-AMP + diphosphate + H(+) [RHEA:22828]
  Location: Cytoplasm
  Evidence for the pathway: by sequence model
Step 4 of 9: 1-(5-phosphoribosyl)-5-[(5-phosphoribosylamino)methylideneamino] imidazole-4-carboxamide isomerase, gene hisA (BAA_1496), UniProt C3P505, EC 5.3.1.16
  1-(5-phospho-beta-D-ribosyl)-5-[(5-phospho-beta-D-ribosylamino)methylideneamino]imidazole-4-carboxamide = 5-[(5-phospho-1-deoxy-D-ribulos-1-ylimino)methylamino]-1-(5-phospho-beta-D-ribosyl)imidazole-4-carboxamide [RHEA:15469]
  Location: Cytoplasm
  Evidence for the pathway: by sequence model
Step 5 of 9: Imidazole glycerol phosphate synthase subunit HisF, gene hisF (BAA_1497), UniProt C3P506, EC 4.3.2.10
  5-[(5-phospho-1-deoxy-D-ribulos-1-ylimino)methylamino]-1-(5-phospho-beta-D-ribosyl)imidazole-4-carboxamide + L-glutamine = D-erythro-1-(imidazol-4-yl)glycerol 3-phosphate + 5-amino-1-(5-phospho-beta-D-ribosyl)imidazole-4-carboxamide + L-glutamate + H(+) [RHEA:24793]
  Location: Cytoplasm
  Function: IGPS catalyzes the conversion of PRFAR and glutamine to IGP, AICAR and glutamate. The HisF subunit catalyzes the cyclization activity that produces IGP and AICAR from PRFAR using the ammonia provided by the HisH subunit.
  Evidence for the pathway: by sequence model
Step 5 of 9: Imidazole glycerol phosphate synthase subunit HisH, gene hisH (BAA_1495), UniProt C3P504, EC 4.3.2.10, 3.5.1.2
  5-[(5-phospho-1-deoxy-D-ribulos-1-ylimino)methylamino]-1-(5-phospho-beta-D-ribosyl)imidazole-4-carboxamide + L-glutamine = D-erythro-1-(imidazol-4-yl)glycerol 3-phosphate + 5-amino-1-(5-phospho-beta-D-ribosyl)imidazole-4-carboxamide + L-glutamate + H(+) [RHEA:24793]
  L-glutamine + H2O = L-glutamate + NH4(+) [RHEA:15889]
  Location: Cytoplasm
  Function: IGPS catalyzes the conversion of PRFAR and glutamine to IGP, AICAR and glutamate. The HisH subunit catalyzes the hydrolysis of glutamine to glutamate and ammonia as part of the synthesis of IGP and AICAR. The resulting ammonia molecule is channeled to the active site of HisF.
  Evidence for the pathway: by sequence model
Step 6 of 9: Imidazoleglycerol-phosphate dehydratase, gene hisB (BAA_1494), UniProt C3P503, EC 4.2.1.19
  D-erythro-1-(imidazol-4-yl)glycerol 3-phosphate = 3-(imidazol-4-yl)-2-oxopropyl phosphate + H2O [RHEA:11040]
  Location: Cytoplasm
  Evidence for the pathway: by sequence model
